Methionine Biosynthesis/Degradation in Methanococcus maripaludis
Subsystem of Richards2016 - Genome-scale metabolic reconstruction of Methanococcus maripaludis (iMR539) (BioModels BIOMD0000001099), a genome-scale metabolic model of Methanococcus maripaludis. It holds 1 reaction and 1 gene.

- H2O + S-Adenosyl-homocysteine ⇌ Homocysteine + Adenosine in the cytosol. S-Adenosyl-L-homocysteine hydrolase (EC 3.3.1.1), encoded by MMP0920.